MNXR176466: N,N'-diacetylchitobiose synthase

Reaction: N,N'-diacetylchitobiose (MNXM1106005) = Chitodextrins (MNXM736543) + H2O (WATER)
Not balanced or not checked.
Compounds:
- N,N'-diacetylchitobiose (MNXM1106005; chebi:28681), C16H28N2O11, charge 0, SMILES CC(=O)N[C@H]1[C@H](O[C@H]2[C@H](O)[C@@H](NC(C)=O)C(O)O[C@@H]2CO)O[C@H](CO)[C@@H](O)[C@@H]1O
- Chitodextrins (MNXM736543; seedM:cpd26711), C32H52N4O21*2, charge 0, SMILES [*]O[C@@H]1O[C@H](CO)[C@@H](O[C@@H]2O[C@H](CO)[C@@H](O[C@@H]3O[C@H](CO)[C@@H](O[C@@H]4O[C@H](CO)[C@@H](O[*])[C@H](O)[C@H]4NC(C)=O)[C@H](O)[C@H]3NC(C)=O)[C@H](O)[C@H]2NC(C)=O)[C@H](O)[C@H]1NC(C)=O
- H2O (WATER; mnx:WATER), H2O, charge 0, SMILES [H]O[H]
EC numbers: 3.2.1.14 (chitinase)

The same reaction in each source database:
- ModelSEED rxn23051 (N,N'-diacetylchitobiose synthase; RXN-12623.c; endolytic chitodextrinase): H2O + Chitodextrins = Chitobiose
- ModelSEED rxn23052 (N,N'-diacetylchitobiose synthase; RXN-12623.p; endolytic chitodextrinase): H2O + Chitodextrins = Chitobiose
